complement subcomponent C_overbar_1r_
EC 3.4.21.41
Class: Hydrolases > Acting on peptide bonds (peptidases) > Serine endopeptidases
Also called: activated complement C1r; C_overbar_1r_ esterase

## Reaction
- Selective cleavage of Lys(or Arg)!Ile bond in complement subcomponent C1s to form C_overbar_1s_ (EC 3.4.21.42)

## Comment
- Activated from proenzyme C_overbar_1r_ in plasma during activation of the complement system by the "classical" route. In peptidase family S1 (trypsin family)

## Orthologs
- complement component 1, r subcomponent (C1R, K01330): human C1R

## History
- EC 3.4.21.41 created 1981

## References
- Sim RB. The human complement system serine proteases C1r and C1s and their proenzymes. Methods Enzymol 80 Pt C:26-42 (1981) PMID:6281620
- Leytus SP et al. Nucleotide sequence of the cDNA coding for human complement C1r. Biochemistry 25:4855-63 (1986) PMID:3021205
- Muller-Eberhard HJ. Molecular organization and function of the complement system. Annu Rev Biochem 57:321-47 (1988) PMID:3052276
